AGXT2
Organism: Homo sapiens
Identifier: Q9BYV1
Protein name: Alanine--glyoxylate aminotransferase 2, mitochondrial

Regulation collected from pathway and interaction resources:
AR (Androgen receptor) regulates transcription of AGXT2 [HTRIdb; PMID 20610535]

Intercellular roles and location: intracellular